Class: G protein-coupled receptor

Members:
1. HCA1 receptor: HCAR1 (hydroxycarboxylic acid receptor 1)
2. HCA2 receptor: HCAR2 (hydroxycarboxylic acid receptor 2)
3. HCA3 receptor: HCAR3 (hydroxycarboxylic acid receptor 3)

Target family: Hydroxycarboxylic acid receptors